Organism: Pseudomonas aeruginosa UCBPP-PA14
EC: 1.2.1.8
Copies in the complex: 2

Function:
Involved in the biosynthesis of the osmoprotectant glycine betaine. Catalyzes the reversible oxidation of betaine aldehyde to the corresponding acid.

Reactions catalysed:
Succinic acid semialdehyde + NAD + Water => 2 Hydrogen Ion + NADH + Succinic acid

Enzyme or complex: NAD+-dependent succinate semialdehyde dehydrogenase (NAD/NADP-dependent betaine aldehyde dehydrogenase, betB, UniProt Q02DY9)